Pathway figure: A simplified scheme of changes in metabolic pathways after blocking mitochondrial electron transport chain
Paper: Dynamic Adaption of Metabolic Pathways during Germination and Growth of Lily Pollen Tubes after Inhibition of the Electron Transport Chain. Gerhard Obermeyer, et al. Plant Physiol. 2013 Aug;162(4):1822-1833. PMC3729764, F10
Candidate Homo sapiens genes, from OCR of the figure and alias matching: CALR, ALDH5A1, H6PD, PDC, ABAT

Caption: A simplified scheme of changes in metabolic pathways after blocking mitochondrial electron transport chain. Detected metabolites are colored: blue indicates decrease after antimycin A, red indicates increase after antimycin A, green indicates no changes, and gray indicates not detected. Enzymes are given as arrows, with orange arrows indicating the putative pathway leading to ethanol production involving the shunt after addition of antimycin A. Identified enzymes were labeled. SSA, Succinic semialdehyde; GDH, Glu dehydrogenase; GAD, Glu decarboxylase; -T, transaminase; SSADH, succinic semialdehyde dehydrogenase; PDC, pyruvate decarboxylase; ADH, alcohol dehydrogenase. See Supplemental Table S3 for identified enzymes.
